L-histidine degradation into L-glutamate in Christiangramia forsetii (strain DSM 17595 / CGMCC 1.15422 / KT0803) (Gramella forsetii)

Class: Amino-acid degradation

Sub-pathway: N-formimidoyl-L-glutamate from L-histidine
Step 3 of 3: Imidazolonepropionase, gene hutI (GFO_0758), UniProt A0LZE0, EC 3.5.2.7
  4-imidazolone-5-propanoate + H2O = N-formimidoyl-L-glutamate [RHEA:23660]
  Cofactors: Zn(2+), Fe(3+)
  Location: Cytoplasm
  Evidence for the pathway: by sequence model
